FDPS: innate immunity interactions
Curated in InnateDB. Organism: Homo sapiens.

Ubiquitination reaction involving FDPS and UBB (ubiquitination reaction). ubiquitinase assay, T cell, T-lymphocyte cell line, PMID 24816145